Defective SLC6A2 causes orthostatic intolerance (OI)

Organism: Homo sapiens
Source: Reactome R-HSA-5619109

SLC6A2 encodes the sodium-dependent noradrenaline transporter NAT1 which terminates the action of the neurotransmitter noradrenaline by transporting it from the synapse back to its vesicles for storage and reuse (Broer & Gether 2012, Schweikhard & Ziegler 2012). SLC6A2 is expressed in the CNS and adrenal glands. Defects in SLC6A2 can cause orthostatic intolerance (OI; MIM:604715), a syndrome characterised by lightheadedness, fatigue and development of symptoms during upright standing, relieved by sitting back down again. Plasma norepinephrine concentration is abnormally high (Lambert & Lambert 2014).
Evidence (PubMed): 25120493, 22519513, 23177982

Part of: SLC transporter disorders

Steps:

(1) Defective SLC6A2 does not cotransport NAd, Na+ from extracellular region to cytosol
Failed reaction: it does not take place, and no products form. Normal inputs: Na+ + NAd
Location: extracellular region
Defective catalyst: SLC6A2 A457P [plasma membrane], lacking its normal norepinephrine:sodium symporter activity
SLC6A2 encodes the sodium-dependent noradrenaline transporter NAT1 which terminates the action of the neurotransmitter noradrenaline (NAd) by transporting it from the synapse back to its vesicles for storage and reuse. SLC6A2 is expressed in the CNS and adrenal glands. Defects in SLC6A2 can cause orthostatic intolerance (OI; MIM:604715), a syndrome characterised by lightheadedness, fatigue and development of symptoms during upright standing, relieved by sitting back down again. Plasma NAd concentration is abnormally high. The loss-of-function A457P mutation in SLC6A2 can lead to OI. NAd is not transported back to vesciles for storage and builds up in the bloodstream (Shannon et al. 2000, Paczkowski et al. 2002).
Where:
  NAd = (R)-noradrenaline(1+)
Evidence (PubMed): 11875370, 10684912

Participating genes (1): SLC6A2